FBXO24 regulation of autophagy via ULK1 degradation (Human)
GO-CAM causal activity model. Organism: Homo sapiens.
Gene products: FBXO24, KEAP1, NFE2L2, RBX1, SQSTM1, ULK1

Steps, upstream to downstream:
1. ubiquitin-like ligase-substrate adaptor activity, enabled by FBXO24 [direct assay: PMID 39384743]
   input: ULK1 [PMID 39384743]
   occurs in: cytoplasm [PMID 39384743]
   part of: SCF-dependent proteasomal ubiquitin-dependent protein catabolic process [PMID 39384743]
   provides input for step 2 (RBX1 ubiquitin protein ligase activity) [direct assay: PMID 39384743]
2. ubiquitin protein ligase activity, enabled by RBX1 [direct assay: PMID 11027288]
   input: ULK1 [PMID 39384743]
   occurs in: cytoplasm [PMID 27708159]
   part of: ubiquitin-dependent protein catabolic process [PMID 18498745]
   directly negatively regulates (-) step 3 (ULK1 protein serine/threonine kinase activity) [direct assay: PMID 11027288]
3. protein serine/threonine kinase activity, enabled by ULK1 [direct assay: PMID 37306101]
   input: SQSTM1 [PMID 37306101]
   occurs in: cytoplasm [PMID 29487085]
   part of: cellular response to stress [PMID 25891078]
   directly positively regulates (+) step 4 (SQSTM1 protein sequestering activity) [direct assay: PMID 37306101]
4. protein sequestering activity, enabled by SQSTM1 [direct assay: PMID 37306101]
   input: KEAP1 [PMID 37306101]
   occurs in: intracellular membraneless organelle [PMID 37306101]
   part of: cellular response to stress [PMID 37802024]
   directly negatively regulates (-) step 5 (KEAP1 ubiquitin-like ligase-substrate adaptor activity) [direct assay: PMID 37306101]
5. ubiquitin-like ligase-substrate adaptor activity, enabled by KEAP1 [direct assay: PMID 15572695]
   input: NFE2L2 [PMID 15572695]
   part of: ubiquitin-dependent protein catabolic process [PMID 15572695]